1-(11Z)-octadecenoyl,2-hexadecanoyl-sn-glycerol 3-phosphate (cpd30427) in ModelSEED biochemistry

Formed in:
- Palmitoyl-ACP + 1-octadec-11-enoyl-sn-glycerol 3-phosphate <=> ACP + 1-(11Z)-octadecenoyl,2-hexadecanoyl-sn-glycerol 3-phosphate (rxn34850)
- Palmitoyl-CoA + 1-octadec-11-enoyl-sn-glycerol 3-phosphate <=> CoA + 1-(11Z)-octadecenoyl,2-hexadecanoyl-sn-glycerol 3-phosphate (rxn34859)
- ATP + 1,2-Diacyl-sn-glycerol (1-(11Z)-octadecenoyl,2-hexadecanoyl, 18:1(11Z)/16:0) <=> ADP + H+ + 1-(11Z)-octadecenoyl,2-hexadecanoyl-sn-glycerol 3-phosphate (rxn34883)
Consumed in:
- H2O + 1-(11Z)-octadecenoyl,2-hexadecanoyl-sn-glycerol 3-phosphate <=> Phosphate + 1,2-Diacyl-sn-glycerol (1-(11Z)-octadecenoyl,2-hexadecanoyl, 18:1(11Z)/16:0) (rxn35002)
- 1,2-Diacyl-sn-glycerol (1-hexadecanoyl,2-(11Z)-octadecenoyl, 16:0/18:1(11Z)) + 1-(11Z)-octadecenoyl,2-hexadecanoyl-sn-glycerol 3-phosphate <=> 1-octadec-11-enoyl-sn-glycerol 3-phosphate + Triacylglycerol (16:0/18:1(11Z)/16:0) (rxn35021)
- 1,2-Diacyl-sn-glycerol (1-hexadecanoyl,2-(9Z)-octadecenoyl, 16:0/18:1(9Z)) + 1-(11Z)-octadecenoyl,2-hexadecanoyl-sn-glycerol 3-phosphate <=> 1-octadec-11-enoyl-sn-glycerol 3-phosphate + Triacylglycerol (16:0/18:1(9Z)/16:0) (rxn35030)
- 1,2-Diacyl-sn-glycerol (1-octadecanoyl,2-(9Z)-octadecenoyl, 18:0/18:1(9Z)) + 1-(11Z)-octadecenoyl,2-hexadecanoyl-sn-glycerol 3-phosphate <=> 1-octadec-11-enoyl-sn-glycerol 3-phosphate + Triacylglycerol (18:0/18:1(9Z)/16:0) (rxn35039)
- 1,2-Diacyl-sn-glycerol (1,2-di-(11Z)-octadecenoyl, 18:1(11Z)/18:1(11Z)) + 1-(11Z)-octadecenoyl,2-hexadecanoyl-sn-glycerol 3-phosphate <=> 1-octadec-11-enoyl-sn-glycerol 3-phosphate + Triacylglycerol (18:1(11Z)/18:1(11Z)/16:0) (rxn35048)
- 1,2-Diacyl-sn-glycerol (1-(11Z)-octadecenoyl,2-(9Z)-octadecenoyl, 18:1(11Z)/18:1(9Z)) + 1-(11Z)-octadecenoyl,2-hexadecanoyl-sn-glycerol 3-phosphate <=> 1-octadec-11-enoyl-sn-glycerol 3-phosphate + Triacylglycerol (18:1(11Z)/18:1(9Z)/16:0) (rxn35057)
- 1,2-Diacyl-sn-glycerol (1-(9Z)-octadecenoyl,2-(11Z)-octadecenoyl, 18:1(9Z)/18:1(11Z)) + 1-(11Z)-octadecenoyl,2-hexadecanoyl-sn-glycerol 3-phosphate <=> 1-octadec-11-enoyl-sn-glycerol 3-phosphate + Triacylglycerol (18:1(9Z)/18:1(11Z)/16:0) (rxn35066)
- 1,2-Diacyl-sn-glycerol (1,2-di-(9Z)-octadecenoyl, 18:1(9Z)/18:1(9Z)) + 1-(11Z)-octadecenoyl,2-hexadecanoyl-sn-glycerol 3-phosphate <=> 1-octadec-11-enoyl-sn-glycerol 3-phosphate + Triacylglycerol (18:1(9Z)/18:1(9Z)/16:0) (rxn35075)
- CTP + 3 H+ + 1-(11Z)-octadecenoyl,2-hexadecanoyl-sn-glycerol 3-phosphate <=> PPi + CDP-1-(9Z)-octadecenoyl,2-hexadecanoyl-sn-glycerol (rxn35157)